Olfr1162 (MGI:MGI:3030996)
GO-CAM causal activity model. Organism: Mus musculus.

Annotated activities:
- Or5d14 acts causally upstream of or within sensory perception of smell [PMID 14611657]
- Or5d14 acts causally upstream of or within G protein-coupled receptor signaling pathway [PMID 14611657]
- Or5d14 has olfactory receptor activity [PMID 14611657]
Other statements:
- Or5d14 (located in membrane) [PMID 14611657]